Organism: Homo sapiens

Regulation collected from pathway and interaction resources:
- PRKCA (Protein kinase C alpha type) acts on [this gene product] [HPRD, PhosphoPoint; PMID 9566962]
- AR (Androgen receptor) regulates transcription of [this gene product] [HTRIdb; PMID 20610535]
- FOXO1 (Forkhead box protein O1) represses transcription of [this gene product] [TFactS; PMID 17254969]
- Binding partners, no direction known: NUDT18 [HPRD, SPIKE; PMID 16189514, 17145710]; PLEKHF2 [HPRD, SPIKE; PMID 16189514]

Intercellular roles and location: intracellular, intracellular intercellular related
NetPath pathways: Epidermal growth factor receptor (EGFR)

Target: CAVIN2
Identifier: O95810
Protein name: Caveolae-associated protein 2